KIDINS220: pathway-derived functional interactions
Reactome functional interaction network. Organism: Homo sapiens.

KIDINS220 acts on [catalysis, same complex] RAP1A.
KIDINS220 is functionally linked, without direction, to [same complex, shared input] BRAF, NGF, NTRK1, YWHAB.
KIDINS220 is functionally linked, without direction, to [same complex] CRK.